Target: hsa-miR-1323
Organism: Homo sapiens
Identifier: MIMAT0005795

Regulation collected from pathway and interaction resources:
- TP53 (Cellular tumor antigen p53) induces transcription of hsa-miR-1323 [TransmiR; PMID 26886852]